stw (ZFIN:ZDB-GENE-070117-2400)
Organism: Danio rerio
Type: Gene Ontology causal activity model

Annotated activities:
- ZDB-GENE-070117-2400 acts causally upstream of or within developmental pigmentation [mutant phenotype: PMID 9007256]